EIF6: innate immunity interactions
Curated in InnateDB. Organism: Homo sapiens.

Complex of 13 interactors (physical association). anti tag coimmunoprecipitation, epithelial cell, embryonic kidney cell line, PMID 21903422
Complex of 37 interactors (physical association). anti tag coimmunoprecipitation, epithelial cell, embryonic kidney cell line, PMID 21903422
RNF2 interacts with EIF6 (physical association). coimmunoprecipitation, epithelial cell, prostate gland, PMID 24457600; affinity chromatography technology, PMID 24457600